Operon: cmk to fni operon
Species: Bacillus subtilis 168
Database: SubtiWiki

Genes in order:
1. cmk (BSU_22890): cytidylate kinase (CMP, dCMP)
2. ypfD
3. fni (BSU_22870): isopentenyl diphosphate isomerase
